Osmoregulated periplasmic glucan (OPG) biosynthesis in Klebsiella variicola (strain 342) (Klebsiella pneumoniae)

Class: Glycan metabolism

Member: Glucans biosynthesis protein D, gene mdoD (KPK_2405), UniProt B5XWS2
  Location: Periplasm
  Function: Probably involved in the control of the structural glucose backbone of osmoregulated periplasmic glucans (OPGs).
  Evidence for the pathway: by sequence model
Member: Glucans biosynthesis protein G, gene mdoG (KPK_3494), UniProt B5XXK6
  Location: Periplasm
  Function: Involved in the biosynthesis of osmoregulated periplasmic glucans (OPGs).
  Evidence for the pathway: by sequence model
Member: Glucans biosynthesis glucosyltransferase H, gene mdoH (KPK_3493), UniProt B5XXK5, EC 2.4.1.-
  Location: Cell inner membrane; Multi-pass membrane protein
  Function: Involved in the biosynthesis of osmoregulated periplasmic glucans (OPGs).
  Evidence for the pathway: by sequence model
